*Vitamin B6 Metabolism in an unnamed organism
Subsystem of  (BioModels MODEL2408040003), a genome-scale metabolic model of an unnamed organism. It holds 3 reactions and 1 gene.

reaction | equation | compartment | EC | gene rule | PMID
PYDAMK: pyridoxal kinase (Pyridoxamine) | ATP + Pyridoxamine → ADP + H + Pyridoxamine 5 phosphate | cytosol | 2.7.1.35 | LdBPK_301310 | -
PYDXK: pyridoxal kinase (Pyridoxal) | ATP + Pyridoxal → ADP + 2 H + Pyridoxal 5 phosphate | cytosol | 2.7.1.35 | LdBPK_301310 | -
PYDXNK: pyridoxal kinase (Pyridoxine) | ATP + Pyridoxine → ADP + H + Pyridoxine 5 phosphate | cytosol | 2.7.1.35 | LdBPK_301310 | -